EC 5.3.1.17: 5-dehydro-4-deoxy-D-glucuronate isomerase

Other names: 4-deoxy-L-threo-5-hexosulose-uronate ketol-isomerase; 5-keto-4-deoxyuronate isomerase
Class: Isomerases (EC 5.-.-.-) > Intramolecular oxidoreductases (EC 5.3.-.-) > Interconverting aldoses and ketoses (EC 5.3.1.-)
Reaction catalysed:
- 5-dehydro-4-deoxy-D-glucuronate = 3-deoxy-D-glycero-2,5-hexodiulosonate
Rhea reactions: 5-dehydro-4-deoxy-D-glucuronate = 3-deoxy-D-glycero-2,5-hexodiulosonate (RHEA:23896)
Comments:
- The enzyme is involved in the degradation of polygalacturonate, a later stage in the degradation of pectin by many microorganisms.
Cofactors recorded on its proteins: Zn(2+) (93)
Pathways recorded on its proteins:
- Glycan metabolism; pectin degradation; 2-dehydro-3-deoxy-D-gluconate from pectin (92)

Swiss-Prot proteins (93 in 90 organisms):
- Agrobacterium fabrum (strain C58 / ATCC 33970) (Agrobacterium tumefaciens (strain C58)): kduI (Q8UB75)
- Bacillus licheniformis (strain ATCC 14580 / DSM 13 / JCM 2505 / CCUG 7422 / NBRC 12200 / NCIMB 9375 / NCTC 10341 / NRRL NRS-1264 / Gibson 46): kduI (Q65E69)
- Bacillus pumilus (strain SAFR-032): kduI (A8FI32)
- Bacillus subtilis (strain 168): kduI (P50843)
- Bacteroides fragilis (strain ATCC 25285 / DSM 2151 / CCUG 4856 / JCM 11019 / LMG 10263 / NCTC 9343 / Onslow / VPI 2553 / EN-2): kduI (Q5LJ16)
- Bacteroides fragilis (strain YCH46): kduI (Q650K4)
- Bacteroides thetaiotaomicron (strain ATCC 29148 / DSM 2079 / JCM 5827 / CCUG 10774 / NCTC 10582 / VPI-5482 / E50): kduI1 (Q8A2S4), kduI2 (Q8A0B5)
- Burkholderia cenocepacia (strain ATCC BAA-245 / DSM 16553 / LMG 16656 / NCTC 13227 / J2315 / CF5610) (Burkholderia cepacia (strain J2315)): kduI (B4EH54)
- Caldicellulosiruptor bescii (strain ATCC BAA-1888 / DSM 6725 / KCTC 15123 / Z-1320) (Anaerocellum thermophilum): kduI (B9MNC2)
- Caulobacter vibrioides (strain ATCC 19089 / CIP 103742 / CB 15) (Caulobacter crescentus): kduI (Q9A873)
- Caulobacter vibrioides (strain NA1000 / CB15N) (Caulobacter crescentus): kduI (B8H5V5)
- Cereibacter sphaeroides (strain ATCC 17023 / DSM 158 / JCM 6121 / CCUG 31486 / LMG 2827 / NBRC 12203 / NCIMB 8253 / ATH 2.4.1.) (Rhodobacter sphaeroides): kduI (Q3J0N0)
- Cereibacter sphaeroides (strain ATCC 17025 / ATH 2.4.3) (Rhodobacter sphaeroides): kduI (A4WV81)
- Cereibacter sphaeroides (strain ATCC 17029 / ATH 2.4.9) (Rhodobacter sphaeroides): kduI (A3PLM1)
- Cereibacter sphaeroides (strain KD131 / KCTC 12085) (Rhodobacter sphaeroides): kduI (B9KKM8)
- Cronobacter sakazakii (strain ATCC BAA-894) (Enterobacter sakazakii): kduI (A7MPJ5)
- Dickeya dadantii (strain 3937) (Erwinia chrysanthemi (strain 3937)): kduI (Q05529)
- Edwardsiella ictaluri (strain 93-146): kduI (C5BFL5)
- Enterobacter sp. (strain 638): kduI (A4WE30)
- Enterococcus faecalis (strain ATCC 700802 / V583): kduI1 (Q838L9), kduI2 (Q832G5)
- Escherichia coli (strain 55989 / EAEC): kduI (B7LF20)
- Escherichia coli (strain ATCC 8739 / DSM 1576 / NBRC 3972 / NCIMB 8545 / WDCM 00012 / Crooks): kduI (B1IU01)
- Escherichia coli (strain K12 / DH10B): kduI (B1XED7)
- Escherichia coli (strain K12 / MC4100 / BW2952): kduI (C5A0C6)
- Escherichia coli (strain K12): kduI (Q46938)
- Escherichia coli (strain SE11): kduI (B6I6W8)
- Escherichia coli (strain SMS-3-5 / SECEC): kduI (B1LR41)
- Escherichia coli (strain UTI89 / UPEC): kduI (Q1R7G9)
- Escherichia coli O127:H6 (strain E2348/69 / EPEC): kduI (B7UHR2)
- Escherichia coli O139:H28 (strain E24377A / ETEC): kduI (A7ZQV1)
- Escherichia coli O157:H7: kduI (Q8X6I8)
- Escherichia coli O157:H7 (strain EC4115 / EHEC): kduI (B5Z4G1)
- Escherichia coli O17:K52:H18 (strain UMN026 / ExPEC): kduI (B7N775)
- Escherichia coli O45:K1 (strain S88 / ExPEC): kduI (B7MM49)
- Escherichia coli O6:H1 (strain CFT073 / ATCC 700928 / UPEC): kduI (Q8FE97)
- Escherichia coli O6:K15:H31 (strain 536 / UPEC): kduI (Q0TDY9)
- Escherichia coli O7:K1 (strain IAI39 / ExPEC): kduI (B7NVY9)
- Escherichia coli O8 (strain IAI1): kduI (B7LY99)
- Escherichia coli O81 (strain ED1a): kduI (B7MZE3)
- Escherichia coli O9:H4 (strain HS): kduI (A8A3X7)
- Formosa agariphila (strain DSM 15362 / KCTC 12365 / LMG 23005 / KMM 3901 / M-2Alg 35-1): kduI (T2KN98)
- Halalkalibacterium halodurans (strain ATCC BAA-125 / DSM 18197 / FERM 7344 / JCM 9153 / C-125) (Bacillus halodurans): kduI (Q9KAX0)
- Kineococcus radiotolerans (strain ATCC BAA-149 / DSM 14245 / SRS30216): kduI (A6W4E9)
- Lachnoclostridium phytofermentans (strain ATCC 700394 / DSM 18823 / ISDg) (Clostridium phytofermentans): kduI (A9KNI2)
- Lachnospira eligens (strain ATCC 27750 / DSM 3376 / VPI C15-48 / C15-B4) (Eubacterium eligens): kduI (C4Z0J8)
- Lacticaseibacillus casei (strain BL23) (Lactobacillus casei): kduI (B3WB42)
- Lacticaseibacillus paracasei (strain ATCC 334 / BCRC 17002 / CCUG 31169 / CIP 107868 / KCTC 3260 / NRRL B-441) (Lactobacillus paracasei): kduI (Q034I2)
- Levilactobacillus brevis (strain ATCC 367 / BCRC 12310 / CIP 105137 / JCM 1170 / LMG 11437 / NCIMB 947 / NCTC 947) (Lactobacillus brevis): kduI (Q03U25)
- Oceanobacillus iheyensis (strain DSM 14371 / CIP 107618 / JCM 11309 / KCTC 3954 / HTE831): kduI (Q8EMM9)
- Opitutus terrae (strain DSM 11246 / JCM 15787 / PB90-1): kduI (B1ZP50)
- Paraburkholderia phytofirmans (strain DSM 17436 / LMG 22146 / PsJN) (Burkholderia phytofirmans): kduI (B2T4U5)
- Pectobacterium carotovorum subsp. carotovorum (Erwinia carotovora subsp. carotovora): kduI (Q9XB53)
- Phenylobacterium zucineum (strain HLK1): kduI (B4RGF4)
- Rhizobium meliloti (strain 1021) (Ensifer meliloti) (Sinorhizobium meliloti): kduI1 (Q930T2), kduI2 (Q92V09)
- Salmonella agona (strain SL483): kduI (B5F4W4)
- Salmonella choleraesuis (strain SC-B67): kduI (Q57K99)
- Salmonella dublin (strain CT_02021853): kduI (B5FUC8)
- Salmonella enteritidis PT4 (strain P125109): kduI (B5QWV0)
- Salmonella gallinarum (strain 287/91 / NCTC 13346): kduI (B5RDZ4)
- Salmonella heidelberg (strain SL476): kduI (B4TGS4)
- Salmonella newport (strain SL254): kduI (B4T512)
- Salmonella paratyphi A (strain AKU_12601): kduI (B5BFI4)
- Salmonella paratyphi A (strain ATCC 9150 / SARB42): kduI (Q5PEP3)
- Salmonella paratyphi B (strain ATCC BAA-1250 / SPB7): kduI (A9N3I7)
- Salmonella paratyphi C (strain RKS4594): kduI (C0PXK7)
- Salmonella schwarzengrund (strain CVM19633): kduI (B4TUN8)
- Salmonella typhi: kduI (Q8Z3Z9)
- Salmonella typhimurium (strain LT2 / SGSC1412 / ATCC 700720): kduI (Q8ZM98)
- Shigella boydii serotype 18 (strain CDC 3083-94 / BS512): kduI (B2TYP7)
- Shigella boydii serotype 4 (strain Sb227): kduI (Q31XE5)
- Shigella flexneri: kduI (Q83QB2)
- Shigella flexneri serotype 5b (strain 8401): kduI (Q0T121)
- Shigella sonnei (strain Ss046): kduI (Q3YY15)
- Shouchella clausii (strain KSM-K16) (Alkalihalobacillus clausii): kduI (Q5WJC2)
- Tolumonas auensis (strain DSM 9187 / NBRC 110442 / TA 4): kduI (C4LDM6)
- Xanthomonas campestris pv. campestris (strain 8004): kduI (Q4V0C6)
- Xanthomonas campestris pv. campestris (strain ATCC 33913 / DSM 3586 / NCPPB 528 / LMG 568 / P 25): kduI (Q8PE32)
- Xanthomonas campestris pv. campestris (strain B100): kduI (B0RLD0)
- Xanthomonas citri pv. citri (strain 306): kduI (Q8PR01)
- Xanthomonas euvesicatoria pv. vesicatoria (strain 85-10) (Xanthomonas campestris pv. vesicatoria): kduI (Q3BZD0)
- Yersinia enterocolitica serotype O:8 / biotype 1B (strain NCTC 13174 / 8081): kduI (A1JMF5)
- Yersinia pestis: kduI (Q8ZFH8)
- Yersinia pestis (strain Pestoides F): kduI (A4TLE6)
- Yersinia pestis bv. Antiqua (strain Angola): kduI (A9R0C4)
- Yersinia pestis bv. Antiqua (strain Antiqua): kduI (Q1C713)
- Yersinia pestis bv. Antiqua (strain Nepal516): kduI (Q1CIE6)
- Yersinia pseudotuberculosis serotype I (strain IP32953): kduI (Q669X6)
- Yersinia pseudotuberculosis serotype IB (strain PB1/+): kduI (B2K682)
- Yersinia pseudotuberculosis serotype O:1b (strain IP 31758): kduI (A7FHE3)
- Yersinia pseudotuberculosis serotype O:3 (strain YPIII): kduI (B1JJ01)
